Organism: Homo sapiens
Category: Metabolite Pathway / Drug Action

Description
Escitalopram is a selective serotonin reuptake inhibitor that exerts antidepressive effects by selectively inhibiting serotonin reuptake in the brain. It does so by competing for the same binding site as serotonin on the the sodium-dependent serotonin transporter (SLC6A4). This increases the concentrations of serotonin in the synaptic cleft and reverses the state of low concentration seen in depression. Higher concentration of serotonin has also been shown to have long-term neuromodulatory effects. Binding of serotonin to certain serotonin receptors activate adenylate cyclase, which produces cAMP. cAMP activates protein kinase A which activates cAMP-responsive binding protein 1 (CREB-1). CREB-1 enters the nucleus and affects transcription of brain-derived neurotrophic factor (BDNF). BDNF subsequently stimulates neurogenesis, which may contribute to the long-term reversal of depression.

Reactions and transport
1. Transport: Potassium [Cytoplasm] => Potassium [Extracellular Space]; transporter: Nicotinic Acetylcholine Receptor (CHRNB2, CHRNA4), Voltage Gated Potassium Channel (KCND2, KCNIP2)
2. Transport: Sodium [Extracellular Space] => Sodium [Cytoplasm]; transporter: Sodium channel (SCN10A, SCN1B), Nicotinic Acetylcholine Receptor (CHRNB2, CHRNA4)
3. Transport: Calcium [Extracellular Space] => Calcium [Cytoplasm]; transporter: L type Calcium channel (CACNA2D2, CACNB1, CACNA1A), Nicotinic Acetylcholine Receptor (CHRNB2, CHRNA4), Glutamate receptor ionotropic (GRIN3A, GRIN2A, GRIN1)
4. Transport: Norepinephrine => Norepinephrine [Extracellular Space]
5. Transport: Sodium [Extracellular Space] + Norepinephrine [Extracellular Space] => Norepinephrine + Sodium; transporter: Sodium-dependent noradrenaline transporter (SLC6A2)
6. Transport: Serotonin => Serotonin [Extracellular Space]
7. Transport: Sodium [Extracellular Space] + Serotonin [Extracellular Space] => Serotonin + Sodium; transporter: Sodium-dependent serotonin transporter (SLC6A4)
8. Transport: Sodium [Extracellular Space] + Dopamine [Extracellular Space] => Dopamine + Sodium; transporter: Sodium-dependent dopamine transporter (SLC6A3)
9. Transport: Dopamine => Dopamine [Extracellular Space]
10. Adenosine triphosphate [Neuron, Cytoplasm] + Water [Neuron, Cytoplasm] + 3 Sodium [Neuron, Cytoplasm] + 2 Potassium [Neuron, Extracellular Space] => Adenosine diphosphate [Neuron, Cytoplasm] + Phosphate [Neuron, Cytoplasm] + 3 Sodium [Neuron, Extracellular Space] + 2 Potassium [Neuron, Cytoplasm]; enzyme: Sodium/potassium ATPase (ATP1A3, ATP1A2, FXYD2, ATP1B3, ATP1A4, ATP1B2, ATP1B1, ATP1A1) in Cell Membrane; EC 3.6.3.9
11. Pro-opiomelanocortin (POMC) => Beta-endorphin (POMC); enzyme: Neuroendocrine convertase 2 (PCSK2); EC 3.4.21.94
12. Transport: Beta-endorphin (POMC) => Beta-endorphin (POMC) [Extracellular Space]

Regulation
Activation (+): Norepinephrine activation of Alpha-1A adrenergic receptor; Alpha-1A adrenergic receptor (ADRA1A) [Cell Membrane]; Norepinephrine [Extracellular Space]
Activation (+): Dopamine activation of dopamine receptor; Dopamine [Extracellular Space]; D(1A) dopamine receptor (DRD1) [Cell Membrane]
Inhibition (-): Escitalopram; Escitalopram inhibition of Sodium-dependent serotonin transporter; Sodium-dependent serotonin transporter (SLC6A4) [Cell Membrane]
Activation (+): Beta-Endorphin activation of Mu-Type Receptor; Beta-endorphin (POMC) [Extracellular Space]; Mu-type opioid receptor (OPRM1) [Cell Membrane]
Activation (+): Serotonin activate of 5-hydroxytryptamine receptor 1A; 5-hydroxytryptamine receptor 1A (HTR1A) [Cell Membrane]; Serotonin [Extracellular Space]

Linked pathways
Escitalopram inhibition of Sodium-dependent serotonin transporter; Beta-Endorphin activation of Mu-Type Receptor; Serotonin activate of 5-hydroxytryptamine receptor 1A; Norepinephrine activation of Alpha-1A adrenergic receptor; Dopamine activation of dopamine receptor

Proteins
Sodium/potassium-transporting ATPase subunit alpha-3 (ATP1A3, P13637); Alpha-1A adrenergic receptor (ADRA1A, P35348); Glutamate [NMDA] receptor subunit 3A (GRIN3A, Q8TCU5); Sodium channel subunit beta-1 (SCN1B, Q07699); ATPase, (Na+)/K+ transporting, beta 4 polypeptide (B7ZKV8); Beta-endorphin (POMC, P01203); Sodium channel protein type 10 subunit alpha (SCN10A, Q9Y5Y9); Sodium/potassium-transporting ATPase subunit gamma (FXYD2, P54710); Sodium/potassium-transporting ATPase subunit beta-3 (ATP1B3, P54709); Sodium-dependent noradrenaline transporter (SLC6A2, P23975); Neuroendocrine convertase 2 (PCSK2, P16519); Neuronal acetylcholine receptor subunit alpha-4 (CHRNA4, P43681); Pro-opiomelanocortin (POMC, P01189); D(1A) dopamine receptor (DRD1, P21728); Neuronal acetylcholine receptor subunit beta-2 (CHRNB2, P17787); Sodium-dependent serotonin transporter (SLC6A4, P31645); Sodium/potassium-transporting ATPase subunit beta-1 (ATP1B1, P05026); Sodium/potassium-transporting ATPase subunit beta-2 (ATP1B2, P14415); Sodium/potassium-transporting ATPase subunit alpha-4 (ATP1A4, Q13733); Sodium/potassium-transporting ATPase subunit alpha-1 (ATP1A1, P05023); Voltage-dependent calcium channel subunit alpha-2/delta-2 (CACNA2D2, Q9NY47); Sodium-dependent dopamine transporter (SLC6A3, Q01959); Voltage-dependent P/Q-type calcium channel subunit alpha-1A (CACNA1A, O00555); Mu-type opioid receptor (OPRM1, P35372); Glutamate [NMDA] receptor subunit zeta-1 (GRIN1, Q05586); 5-hydroxytryptamine receptor 1A (HTR1A, P08908); Voltage-dependent L-type calcium channel subunit beta-1 (CACNB1, Q02641); Kv channel-interacting protein 2 (KCNIP2, Q9NS61); Glutamate [NMDA] receptor subunit epsilon-1 (GRIN2A, Q12879); Potassium voltage-gated channel subfamily D member 2 (KCND2, Q9NZV8); Sodium/potassium-transporting ATPase subunit alpha-2 (ATP1A2, P50993)

Metabolites
Adenosine diphosphate; Adenosine triphosphate; Calcium; Dopamine; Escitalopram; Norepinephrine; Phosphate; Potassium; Serotonin; Sodium; Water

References
PMID 15600376, PMID 8452685, PMID 7681602, PMID 7684072, PMID 11176968, PMID 10049321, PMID 8898206, PMID 1385409, PMID 1309651, PMID 7916667, PMID 9880589, PMID 10766861, PMID 10762351, PMID 9839820, PMID 16641997, PMID 21248752

Pathway: Escitalopram Action Pathway (SMP0000425, PW000427)